EC 2.4.1.91: flavonol 3-O-glucosyltransferase (BRENDA) (part 2 of 2)
Reaction: UDP-glucose + a flavonol = UDP + a flavonol 3-O-beta-D-glucoside

Ko, J.H.; Kim, B.G.; Kim, J.H.; Kim, H.; Lim, C.E.; Lim, J.; Lee, C.; Lim, Y.; Ahn, J. Four glucosyltransferases from rice: cDNA cloning, expression, and characterization (2008), J. Plant Physiol., 165, 435-444.
Organisms: Oryza sativa
Substrates and products: UDP-alpha-D-glucose + kaempferol -> UDP + kaempferol 3-O-beta-D-glucoside (UGT706C1 and UGT707A3 preferentially use kaempferol over quercetin); UDP-alpha-D-glucose + quercetin -> UDP + quercetin 3-O-beta-D-glucoside
Source tissue: leaf; root; seed; stem
Cloning: expressed in Escherichia coli BL21 (DE3) pLysS cells
Names used: flavonoid 3-O-glucosyltransferase; UGT706C1; UGT707A3

Chervin, C.; Tira-Umphon, A.; Chatelet, P.; Jauneau, A.; Boss, P.; Tesniere, C. Ethylene and other stimuli affect expression of the UDP glucose-flavonoid 3-O-glucosyltransferase in a non-climacteric fruit (2009), J. Grapevine Res., 48, 11-16.
Organisms: Vitis sp.
Function: physiological function (UFGT is a key enzyme for biosynthesis and stability of anthocyanin pigments of red grapes)
Expression: down-regulated (treatment of grape berries with 1-methylcyclopropene inhibits ufgt mRNA accumulation); up-regulated (ethylene better stimulates expression of the ufgt promoter in the dark than under light)
Source tissue: fruit
Names used: UDP glucose-flavonoid 3-O-glucosyltransferase; UFGT

Owens, D.K.; McIntosh, C.A. Identification, recombinant expression, and biochemical characterization of a flavonol 3-O-glucosyltransferase clone from Citrus paradisi (2009), Phytochemistry, 70, 1382-1391.
Organisms: Citrus x paradisi
Protein: C5MR71
Substrates and products: does not glucosylate naringenin, apigenin, luteolin, dihydroquercetin, 4'-acetoxy-7-hydroxy-6-methoxy-isoflavone, 4'-methoxy-flavonol, 3',4'-dimethoxy-flavonol, anthocyanidin, and cyanidin; UDP-alpha-D-glucose + kaempferol -> UDP + kaempferol 3-O-beta-D-glucoside (57.9% activity compared to quercetin, glucosylation occurs at the 3 hydroxyl position); UDP-alpha-D-glucose + quercetin => UDP + quercetin 3-O-beta-D-glucoside (100% activity, glucosylation occurs at the 3 hydroxyl position); UDP-glucose + myricetin -> UDP + myricetin 3-O-beta-D-glucoside (40.7% activity compared to quercetin, glucosylation occurs at the 3 hydroxyl position)
Metals and ions: Mg2+ (119% relative activity at 1 mM); Na2SO4 (118% relative activity at 1 mM); Succinic anhydride (115% relative activity at 1 mM)
Inhibitors (-): 2,3-Butanedione (46% residual activity at 10 mM); Cu2+ (0.03% residual activity at 10 mM); Fe2+ (0.09% residual activity at 10 mM); L-cysteine, L-histidine, L-arginine, L-tryptophan, and L-tyrosine residues are important for activity; not inhibited by succinic anhydride, K+, Na+, Ca2+,Mg2+, and Mn2+; N-bromo-succinimide (17% residual activity at 10 mM); Tetranitromethane (13% residual activity at 10 mM); Tris (Tris inhibits flavonol 3-O-GT as activity levels are significantly lower than corresponding buffers across its entire buffer range); UDP (6% residual activity at 10 mM); Zn2+ (26% residual activity at 10 mM)
KM: 0.012 mM for kaempferol (apparent value, in 50 mM phosphate buffer (pH 7.5), at 40°C); 0.033 mM for myricetin (apparent value, in 50 mM phosphate buffer (pH 7.5), at 40°C); 0.067 mM for quercetin (apparent value, in 50 mM phosphate buffer (pH 7.5), at 40°C); 0.669 mM for UDP-glucose (apparent value, in 50 mM phosphate buffer (pH 7.5), at 40°C)
kcat: 0.5955 s-1 for kaempferol (apparent value, in 50 mM phosphate buffer (pH 7.5), at 40°C); 0.6252 s-1 for myricetin (apparent value, in 50 mM phosphate buffer (pH 7.5), at 40°C); 1.047 s-1 for quercetin (apparent value, in 50 mM phosphate buffer (pH 7.5), at 40°C); 1.442 s-1 for UDP-glucose (apparent value, in 50 mM phosphate buffer (pH 7.5), at 40°C)
kcat/KM: 2.2 mM-1 s-1 for UDP-glucose (apparent value, in 50 mM phosphate buffer (pH 7.5), at 40°C); 15.6 mM-1 s-1 for quercetin (apparent value, in 50 mM phosphate buffer (pH 7.5), at 40°C); 18.9 mM-1 s-1 for myricetin (apparent value, in 50 mM phosphate buffer (pH 7.5), at 40°C); 49.6 mM-1 s-1 for kaempferol (apparent value, in 50 mM phosphate buffer (pH 7.5), at 40°C)
Molecular weight: 51000 Da (SDS-PAGE); 51200 Da (calculated from amino acid sequence)
pH optimum: 7.5 (the optimum pH is 7.5 with a pronounced buffer effect noted for reactions performed in Tris-HCl buffer)
Temperature optimum: 40-50 °C
pI: 6.3 (calculated from amino acid sequence)
pH stability: 5.5-8.5 (reduction to 59% maximal activity at pH 5.5 and 57% at pH 8.5)
Thermal stability: 40-60 °C (the enzyme is stable when preincubated for up to 10 min at 40°C with a significant decrease in activity at 50°C and an almost complete loss of detectable activity at 60°C and beyond)
Stability: activities recorded in phosphate, MOPS, and bicine buffers are not significantly different, but assays in Tris buffer result in a reduction of enzyme activity by 51% under optimal pH conditions
Cloning: expressed in Escherichia coli BL21(DE3)RIL cells
Purification: TALON metal affinity resin column chromatography, gel filtration
Names used: flavonol 3-O-glucosyltransferase; flavonol 3-O-GT

Poudel, P.; Goto-Yamamoto, N.; Mochioka, R.; Kataoka, I.; Beppu, K. Expression analysis of UDP-glucose:flavonoid 3-O-glucosyltransferase (UFGT) gene in an interspecific hybrid grape between Vitis ficifolia var. ganebu and Vitis vinifera cv. Muscat of Alexandria (2008), Plant Biotechnol. Rep., 2, 233-238.
Organisms: Vitis ficifolia var. ganebu x Vitis vinifera
Protein: UFGT (B5BTH5) (Kadainou R-1, interspecific hybrid grape between Vitis ficifolia variant Ganebu and Vitis vinifera cultivar Muscat of Alexandria)
Substrates and products: UDPglucose + a flavonol -> UDP + a flavonol 3-O-D-glucoside (the final and specific step for the anthocyanin biosynthesis pathway is 3-glucoside formation by UDP-glucose:flavonoid 3-O-glucosyltransferase)
Function: physiological function (key enzyme of the anthocyanin pathway)
Source tissue: fruit skin
Names used: UDP-glucose:flavonoid 3-O-glucosyltransferase; UFGT; uridine 5'-diphosphate-glucose:flavonoid 3-O-glucosyltransferase

Liu, H.; Yang, C.; Yu, M.; Wang, J. cDNA cloning and analysis of UDP-glucose: flavonoid 3-O-glucosyltransferase (3GT) in Vitis amurensis (2009), Plant Physiol. Commun., 45, 748-752.
Organisms: Vitis amurensis
Protein: 3GT (B6DU53)
Molecular weight: 50190 Da (calculated from amino acid sequence)
pI: 5.2 (calculated from amino acid sequence)
Names used: 3GT; UDP-glucose: flavonoid 3-O-glucosyltransferase

Tang, Y.; Yuan, H.; Qin, J. Identification and characterization of a flavonoid-3-O-glucosyltransferase gene from Saussurea involucrata (2012), Chin. J. Biotechnol., 28, 705-714.
Organisms: Saussurea involucrata
Protein: G8G221
Source tissue: callus; leaf
Names used: 3GT; flavonoid-3-O-glucosyltransferase

Hu, C.; Gong, Y.; Jin, S.; Zhu, Q. Molecular analysis of a UDP-glucose: flavonoid 3-O-glucosyltransferase (UFGT) gene from purple potato (Solanum tuberosum) (2011), Mol. Biol. Rep., 38, 561-567.
Organisms: Solanum tuberosum
Function: metabolism (in anthocyanin biosynthesis, UDP-glucose: anthocyanidin 3-O-glucosyltransferase catalyzes the transfer of the glucosyl moiety from UDP-glucose to the 3-hydroxyl group of anthocyanidins, producing the first stable anthocyanins); physiological function (the enzyme plays a regulatory role in anthocyanin biosynthesis in Solanum tuberosum at the transcriptional level)
Expression: up-regulated (enzyme expression is induced correspondingly by exogenous elicitors including gibberellic acid (about 2.5fold increased expression at 1 mg/l) and sucrose (about 5fold increased expression at 120 g/l))
Source tissue: leaf; leaf stalk (highest expression); not expressed in tubers and rachises; root; stem (highest expression)
Subunits: x * 49900, calculated from amino acid sequence
Molecular weight: 49900 Da (x * 49900, calculated from amino acid sequence)
pI: 5.6 (calculated from amino acid sequence)
Names used: UDP-glucose: flavonoid 3-O-glucosyltransferase; UFGT

Zhao, Z.C.; Hu, G.B.; Hu, F.C.; Wang, H.C.; Yang, Z.Y.; Lai, B. The UDP glucose: flavonoid-3-O-glucosyltransferase (UFGT) gene regulates anthocyanin biosynthesis in litchi (Litchi chinesis Sonn.) during fruit coloration (2012), Mol. Biol. Rep., 39, 6409-6415.
Organisms: Litchi chinensis
Protein: cultivar Nuomici
Substrates and products: UDP-glucose + quercetin -> UDP + quercetin 3-O-beta-D-glucoside
Function: physiological function (the UDP glucose: flavonoid-3-O-glucosyltransferase gene regulates anthocyanin biosynthesis in litchi pericarp during fruit coloration)
Expression: up-regulated (enzyme gene expression is detected only after the beginning of coloring stage or yellow stage, and is highest in the red pericarps)
Source tissue: pericarp
Subunits: x * 52000, estimated from amino acid sequence
Molecular weight: 52000 Da (x * 52000, estimated from amino acid sequence)
Names used: UDP glucose: flavonoid-3-O-glucosyltransferase; UFGT

Kovinich, N.; Saleem, A.; Arnason, J.T.; Miki, B. Functional characterization of a UDP-glucose:flavonoid 3-O-beta-D-glucosyltransferase from the seed coat of black soybean (Glycine max (L.) Merr.) (2010), Phytochemistry, 71, 1253-1263.
Organisms: Glycine max
Protein: UGT78K1 (D3Y5N8) (cf. EC 2.4.1.115; cultivar Clark line)
Substrates and products: no activity with dihydroquercetin, genistin, genistein, daidzein, catechin, epicatechin, apigeninidin, flavonol 3-O-glucosides, anthocyanidin 3-O-glucosides and cyanidin 3-O-galactoside; UDP-alpha-D-glucose + cyanidin -> UDP + cyanidin 3-O-beta-D-glucoside; UDP-alpha-D-glucose + delphinidin -> UDP + delphinidin 3-O-beta-D-glucoside (best substrate); UDP-alpha-D-glucose + isorhamnetin -> UDP + isorhamnetin 3-O-beta-D-glucoside; UDP-alpha-D-glucose + kaempferol -> UDP + kaempferol 3-O-beta-D-glucoside; UDP-alpha-D-glucose + malvidin -> UDP + malvidin 3-O-beta-D-glucoside; UDP-alpha-D-glucose + myricetin -> UDP + myricetin 3-O-beta-D-glucoside; UDP-alpha-D-glucose + pelargonidin -> UDP + pelargonidin 3-O-beta-D-glucoside; UDP-alpha-D-glucose + peonidin -> UDP + peonidin 3-O-beta-D-glucoside; UDP-alpha-D-glucose + petunidin -> UDP + petunidin 3-O-beta-D-glucoside; UDP-alpha-D-glucose + quercetin -> UDP + quercetin 3-O-beta-D-glucoside; UDP-galactose + cyanidin -> ? (galactose can be transferred from UDP-galactose to the 3-position of cyanidin with low specificity relative to the analogous glucosyltransferase reactions); UDP-galactose + delphinidin -> ? (galactose can be transferred from UDP-galactose to the 3-position of delphinidin with low specificity relative to the analogous glucosyltransferase reactions)
Inhibitors (-): cyanidin (the recombinant enzyme exhibits pronounced substrate inhibition by cyanidin at 0.1 mM)
KM: 0.174 mM for kaempferol (recombinant enzyme, in 50 mM HEPES, at pH 8.0 and 30°C)
kcat: 1.25 s-1 for kaempferol (recombinant enzyme, in 50 mM HEPES, at pH 8.0 and 30°C)
Function: physiological function (the enzyme functions as a 3-O-glucosyltransferase in anthocyanin and flavonol biosynthesis in vivo)
Expression: up-regulated (the enzyme is expressed not only at the sites of anthocyanin biosynthesis, but also at sites of flavonol glycoside biosynthesis)
Source tissue: embryo; flower bud; leaf; pod; root; seed coat; stem
Subunits: x * 49240, calculated from amino acid sequence; x * 49800, estimated from SDS-PAGE
Molecular weight: 49240 Da (x * 49240, calculated from amino acid sequence); 49800 Da (x * 49800, estimated from SDS-PAGE)
pH optimum: 8 (the recombinant enzyme exhibits a slight buffer preference for HEPES over Tris at pH 8.0)
Temperature optimum: 30 °C
Cloning: expressed in Escherichia coli BL21(DE3) pLysS cells and in a Arabidopsis thaliana mutant (ugt78d2) deficient in anthocyanidin and flavonol 3-O-glucosyltransferase activity
Purification: Talon metal affinity column chromatography
Names used: UDP-glucose:flavonoid 3-O-glucosyltransferase; UGT78K1

Hall, D.; Yuan, X.X.; Murata, J.; De Luca, V. Molecular cloning and biochemical characterization of the UDP-glucose: flavonoid 3-O-beta-D-glucosyltransferase from Concord grape (Vitis labrusca) (2012), Phytochemistry, 74, 90-99.
Organisms: Vitis labrusca
Protein: A6N928 (cultivar Concord)
Substrates and products: UDP-alpha-D-glucose + cyanidin -> UDP + cyanidin 3-O-beta-D-glucoside (this enzyme preferentially glucosylates cyanidin as compared with quercetin); UDP-alpha-D-glucose + delphinidin -> UDP + delphinidin 3-O-beta-D-glucoside; UDP-alpha-D-glucose + dihydroquercetin -> UDP + quercetin 3-O-beta-D-glucoside (weak substrate); UDP-alpha-D-glucose + isorhamnetin -> UDP + isorhamnetin 3-O-beta-D-glucoside; UDP-alpha-D-glucose + kaempferol -> UDP + kaempferol 3-O-beta-D-glucoside (weak substrate); UDP-alpha-D-glucose + malvidin -> UDP + malvidin 3-O-beta-D-glucoside (best substrate); UDP-alpha-D-glucose + peonidin -> UDP + peonidin 3-O-beta-D-glucoside; UDP-alpha-D-glucose + quercetin -> UDP + quercetin 3-O-beta-D-glucoside
KM: 0.00216 mM for quercetin (in 100 mM Tris-HCl pH 8.0, at 30°C); 0.00479 mM for cyanidin (in 100 mM Tris-HCl pH 8.0, at 30°C); 0.914 mM for UDP-alpha-D-glucose (using cyanidin as cosubstrate, in 100 mM Tris-HCl pH 8.0, at 30°C)
kcat: 0.000113 s-1 for quercetin (in 100 mM Tris-HCl pH 8.0, at 30°C); 0.000247 s-1 for UDP-alpha-D-glucose (using cyanidin as cosubstrate, in 100 mM Tris-HCl pH 8.0, at 30°C); 0.000702 s-1 for cyanidin (in 100 mM Tris-HCl pH 8.0, at 30°C)
kcat/KM: 0.00027 mM-1 s-1 for UDP-alpha-D-glucose (using cyanidin as cosubstrate, in 100 mM Tris-HCl pH 8.0, at 30°C); 0.052 mM-1 s-1 for quercetin (in 100 mM Tris-HCl pH 8.0, at 30°C); 0.146 mM-1 s-1 for cyanidin (in 100 mM Tris-HCl pH 8.0, at 30°C)
Expression: up-regulated (while there is little enzyme expression before veraison, these transcripts begin to accumulate at week 8 and 10 after flowering to reach maximal levels at week 12 after flowering and decreases thereafter)
Source tissue: exocarp (pre-veraison exocarp); flower (highest expression); flower bud; leaf; not detected in mesocarp
Cloning: expressed in Escherichia coli DE3 pLys S cells
Purification: glutathione Sepharose column chromatography
Names used: UDP-glucose: flavonoid 3-O-glucosyltransferase; VL3GT

Chen, W.H.; Hsu, C.Y.; Cheng, H.Y.; Chang, H.; Chen, H.H.; Ger, M.J. Downregulation of putative UDP-glucose: flavonoid 3-O-glucosyltransferase gene alters flower coloring in Phalaenopsis (2011), Plant Cell Rep., 30, 1007-1017.
Organisms: Phalaenopsis sp.
Protein: cultivars Luchia Lady, Aphrodite, Wedding Promenade, and I-Hsin Lucky Girl x I-Hsin Song
Substrates and products: UDP-alpha-D-glucose + isorhamnetin -> UDP + isorhamnetin 3-O-beta-D-glucoside; UDP-alpha-D-glucose + quercetin -> UDP + quercetin 3-O-beta-D-glucoside
Function: malfunction (enzyme-suppressed Phalaenopsis exhibit various levels of flower color fading that is well correlated with the extent of reduced level of transcriptional activity. Furthermore, there is a significant decrease in anthocyanin content in the enzyme-suppressed Phalaenopsis flowers); physiological function (the enzyme is involved in the red color formation in Phalaenopsis flowers)
Expression: up-regulated (transcriptional activity is higher expressed in the red color of Phalaenopsis cultivars than in the white cultivars. In the red labellum of Phalaenopsis, the enzyme also shows higher expression levels than that in the white perianth)
Source tissue: flower; labellum; perianth
Cloning: expressed in Escherichia coli DH5alpha cells
Names used: UDP glucose:flavonoid 3-O-glucosyltransferase; UFGT3

Zhao, D.; Tang, W.; Hao, Z.; Tao, J. Identification of flavonoids and expression of flavonoid biosynthetic genes in two coloured tree peony flowers (2015), Biochem. Biophys. Res. Commun., 459, 450-456.
Organisms: Paeonia suffruticosa
Protein: A0A0C4Y8J9 (white var. Xueta and red var. Caihui, gene UF3GT)
Natural substrates and products: UDP-glucose + a flavonol -> UDP + a flavonol 3-O-beta-D-glucoside
Function: metabolism (the enzyme is part of the flavonoid biosynthetic pathway)
Source tissue: flower (enzyme expression decreases in variety Caihui during petal colour development, while it oscillates in variety Xueta, relative expression level analysis, overview); petal (the expression levels gene PlUF3GT in white petals are lower than those in red petals)
Cloning: gene UF3GT, DNA and amino acid sequence determination and analysis, expression pattern analysis
Names used: UDP-glucose: flavonoid 3-O-glucosyltransferase gene; UF3GT

Wan, H.; Zhang, J.; Song, T.; Tian, J.; Yao, Y. Promotion of flavonoid biosynthesis in leaves and calli of ornamental crabapple (Malus sp.) by high carbon to nitrogen ratios (2015), Front. Plant Sci., 6, 673.
Organisms: Malus sp.
Protein: A0A0S3G5F0 (ever-red leaf cultivar Royalty, spring-red leaf cultivar Prairifire, ever-green leaf cultivars Flame and Spring Snow, gene UFGT)
Function: metabolism (the expression of general flavonoid pathway genes from chalcone synthase (CHS) to uridine diphosphat-glucose:flavonoid 3-O-glycosyltransferase (UFGT) and flavonol synthase (FLS) increase in response to high C/N ratios in the growth media, and this in turn is correlated with the concentration of anthocyanins, flavones, and flavonols in the leaves and calli)
Expression: up-regulated (high C/N ratios in the growth media enhance the enzyme expression)
Source tissue: callus; leaf
Application: biotechnology (the increase of enzyme expression due to high C/N ration in growth medium can be used for generation of plants with an optimized flavonoid/anthocyanin content or desirable organ coloration)
Names used: UDP-glucose:flavonoid 3-O-glycosyltransferase; UFGT; uridine diphosphat-glucose:flavonoid 3-O-glycosyltransferase

Cui, L.; Yao, S.; Dai, X.; Yin, Q.; Liu, Y.; Jiang, X.; Wu, Y.; Qian, Y.; Pang, Y.; Gao, L.; Xia, T. Identification of UDP-glycosyltransferases involved in the biosynthesis of astringent taste compounds in tea (Camellia sinensis) (2016), J. Exp. Bot., 67, 2285-2297.
Organisms: Camellia sinensis
Protein: A0A109P632 (A0A109P632: var. assamica, gene CsUGT78A14; A0A109P632: var. sinensis, cv. Nongkangzao, Huangjinya, and Quntizhong, gene CsUGT78A14)
Natural substrates and products: UDP-glucose + a flavonol -> UDP + a flavonol 3-O-beta-D-glucoside
Substrates and products: product identification by mass spectrometry, quantification by HPLC. Sugar receptor and sugar donor specificity of enzyme CsUGT78A14, homology modelling analysis; UDP-glucose + apigenin -> UDP + apigenin 3-O-beta-D-glucoside; UDP-glucose + cyanidin -> UDP + cyanidin 3-O-beta-D-glucoside; UDP-glucose + epicatechin -> UDP + epicatechin 3-O-beta-D-glucoside; UDP-glucose + eriodictyol -> UDP + eriodictyol 3-O-beta-D-glucoside; UDP-glucose + kaempferol -> UDP + kaempferol 3-O-beta-D-glucoside; UDP-glucose + myricetin -> UDP + myricetin 3-O-beta-D-glucoside; UDP-glucose + naringenin -> UDP + ?; UDP-glucose + quercetin -> UDP + quercetin 3-O-beta-D-glucoside
KM: Michaelis-Menten kinetics; 0.0119 mM for quercetin (pH 7.5, 30°C); 0.0141 mM for UDP-glucose (pH 7.5, 30°C); 0.0238 mM for myricetin (pH 7.5, 30°C); 0.0309 mM for kaempferol (pH 7.5, 30°C)
kcat: 3.11 s-1 for myricetin (pH 7.5, 30°C); 3.32 s-1 for quercetin (pH 7.5, 30°C); 3.61 s-1 for UDP-glucose (pH 7.5, 30°C); 6.75 s-1 for kaempferol (pH 7.5, 30°C)
kcat/KM: 130.7 mM-1 s-1 for myricetin (pH 7.5, 30°C); 218.4 mM-1 s-1 for kaempferol (pH 7.5, 30°C); 256 mM-1 s-1 for UDP-glucose (pH 7.5, 30°C); 279 mM-1 s-1 for quercetin (pH 7.5, 30°C)
Function: evolution (gene CsUGT78A14 and CsUGT78A15 share relatively higher identity with several flavonoid-3-O-glucosyltransferases, including VvGT1, VvGT6, AcF3GT1, and AcGaT, homology modelling analysis); metabolism (the expression profiles of the genes CsUGT84A22, CsUGT78A14, and CsUGT78A15 are correlated with the accumulation patterns of beta-glucogallin and the glycosylated flavonols which indicates that the three CsUGT genes are involved in the biosynthesis of astringent compounds in Camellia sinensis); the Gln373 residue plays a catalytically crucial role for flavonoid 3-O-glucosyltransferase activity. Enzyme expression profile, the enzyme expression is correlated with the accumulation patterns of beta-glucogallin and the glycosylated flavonols. Sequence comparison of UDP-glucosyltransferase CsUGT78A14 and UDP-galactosyltransferase CsUGT78A15; physiological function (the enzyme is responsible for the biosynthesis of flavonol 3-O-monoglycoside, the biosynthesis of astringent flavonol 3-O-monoglycoside compounds in tea plants)
Source tissue: enzyme expression profile, transcriptome analysis, the enzyme expression is correlated with the accumulation patterns of beta-glucogallin and the glycosylated flavonols, qRT-PCR
Variants: Q373H (site-directed mutagenesis)
pH optimum: 7.5 (assay at)
Temperature optimum: 30 °C (assay at)
Cloning: gene CsUGT78A14, DNA and amino acid sequence determination and analysis and sequence comparisons of the enzymes from different cultivars, phylogenetic analysis, expression profile of gene CsUGT78A14 is correlated with the accumulation patterns of F-glycosides, qRT-PCR, transcriptome sequencing of Camellia sinensis var. sinensis cvs. Nongkangzao, Huangjinya, and Quntizhong, overview; gene CsUGT78A14, DNA and amino acid sequence determination and analysis, genome and transcriptome analysis and sequence comparisons of the enzymes from different cultivars, phylogenetic analysis, expression profile, qRT-PCR, transcriptome sequencing of Camellia sinensis var. sinensis cvs. Nongkangzao, Huangjinya, and Quntizhong, overview
Names used: 3GlcT; CsUGT78A1; flavonoid 3-O-glycosyltransferase